Organism: Homo sapiens
Source: OmniPath curated transcription factor targets

Targets, with the resources that list them (4):
- CDKN2A (cyclin dependent kinase inhibitor 2A): CollecTRI, DoRothEA, HTRI, HTRIdb; PMID 19340300
- PTGER2 (prostaglandin E receptor 2): CollecTRI, DoRothEA, TRRUST; PMID 18419541
- PTGS2 (prostaglandin-endoperoxide synthase 2): CollecTRI, DoRothEA, TRRUST; PMID 18419541
- PTPA (protein phosphatase 2 phosphatase activator): CollecTRI, DoRothEA, TRRUST; PMID 21233840

Transcription factor: SETBP1 (SET binding protein 1)
